Organism: Homo sapiens

Subunits
Cyclin-H (CCNH, UniProt P51946). Regulates CDK7, the catalytic subunit of the CDK-activating kinase (CAK) enzymatic complex. CAK activates the cyclin-associated kinases CDK1, CDK2, CDK4 and CDK6 by threonine phosphorylation. CAK complexed to the core-TFIIH basal transcription factor activates RNA polymerase II by serine phosphorylation of the repetitive C-terminal domain (CTD) of its large subunit (POLR2A), allowing its escape from the promoter and elongation of the transcripts. Involved in cell cycle control and in RNA transcription by RNA polymerase II. Its expression and activity are constant throughout the cell cycle.
Cell division protein kinase 7 (CDK7, UniProt P50613), EC 2.7.11.22; 2.7.11.23. Cyclin-dependent kinases (CDKs) are activated by the binding to a cyclin and mediate the progression through the cell cycle. Each different complex controls a specific transition between two subsequent phases in the cell cycle. CDK7 is the catalytic subunit of the CDK-activating kinase (CAK) complex, a serine-threonine kinase. CAK activates the cyclin-associated kinases CDK1, CDK2, CDK4 and CDK6 by threonine phosphorylation. CAK complexed to the core-TFIIH basal transcription factor activates RNA polymerase II by serine phosphorylation of the repetitive C-terminus domain (CTD) of its large subunit (POLR2A), allowing its escape from the promoter and elongation of the transcripts. Involved in cell cycle control and in RNA transcription by RNA polymerase II. Its expression and activity are constant throughout the cell cycle
Estrogen receptor (ESR1, UniProt P03372). Nuclear hormone receptor. The steroid hormones and their receptors are involved in the regulation of eukaryotic gene expression and affect cellular proliferation and differentiation in target tissues. Can activate the transcriptional activity of TFF1
Histone deacetylase 2 (HDAC2, UniProt Q92769), EC 3.5.1.98. Forms transcriptional repressor complexes by associating with MAD, SIN3, YY1 and N-COR. Interacts in the late S-phase of DNA-replication with DNMT1 in the other transcriptional repressor complex composed of DNMT1, DMAP1, PCNA, CAF1. Deacetylates TSHZ3 and regulates its transcriptional repressor activity
CDK-activating kinase assembly factor MAT1 (MNAT1, UniProt P51948). Stabilizes the cyclin H-CDK7 complex to form a functional CDK-activating kinase (CAK) enzymatic complex. CAK activates the cyclin-associated kinases CDK1, CDK2, CDK4 and CDK6 by threonine phosphorylation. CAK complexed to the core-TFIIH basal transcription factor activates RNA polymerase II by serine phosphorylation of the repetitive C-terminal domain (CTD) of its large subunit (POLR2A), allowing its escape from the promoter and elongation of the transcripts. Involved in cell cycle control and in RNA transcription by RNA polymerase II.
Metastasis-associated protein MTA1 (MTA1, UniProt Q13330). Transcriptional coregulator which can act as both a transcriptional corepressor and coactivator. As a part of the histone-deacetylase multiprotein complex (NuRD), regulates transcription of its targets by modifying the acetylation status of the target chromatin and cofactor accessibility to the target DNA. In conjunction with other components of NuRD, acts as a transcriptional corepressor of BRCA1, ESR1, TFF1 and CDKN1A. Acts as a transcriptional coactivator of BCAS3, PAX5 and SUMO2, independent of the NuRD complex. Stimulates the expression of WNT1 by inhibiting the expression of its transcriptional corepressor SIX3. Plays a role in the inflammatory responses, both as a target and as a component of the NF-kappa-B signaling and regulates a subset of proinflammatory cytokines such as IL1B, MIP2, and TNF. Regulates p53-dependent and -independent DNA repair processes following genotoxic stress. Regulates the stability and function of p53/TP53 by inhibiting its ubiquitination by COP1 and MDM2 thereby regulating the p53-dependent DNA repair. Plays an important role in tumorigenesis, tumor invasion, and metastasis. Involved in the epigenetic regulation of ESR1 expression in breast cancer in a TFAP2C, IFI16 and HDAC4/5/6-dependent manner. Plays a role in the regulation of the circadian clock and is essential for the generation and maintenance of circadian rhythms under constant light and for normal entrainment of behavior to light-dark (LD) cycles. Positively regulates the CLOCK-ARNTL/BMAL1 heterodimer mediated transcriptional activation of its own transcription and the transcription of CRY1. Regulates deacetylation of ARNTL/BMAL1 by regulating SIRT1 expression, resulting in derepressing CRY1-mediated transcription repression. Isoform Short binds to ESR1 and sequesters it in the cytoplasm and enhances its non-genomic responses.

Enzyme or complex: ESR1-CDK7-CCNH-MNAT1-MTA1-HDAC2 complex